Kinetic measurements of one enzymatic reaction
Apis mellifera: alpha-glucosidase (EC 3.2.1.20), Q17058. Source: Purification and substrate specificity of honeybee, Apis mellifera L., alpha-glucosidase III (PMID 11515546).
  forward direction; rate law Michaelis-Menten; pH 5.5, 35 °C; kcat 16.3 s^-1, kcat/Km(Turanose) 526 M^-1 s^-1, concentration(unknown compound) 0.0042 mg/ml, concentration(Turanose) 0.005 to 0.04 M, Vmax 0.04317 g/(s g, Km(Turanose) 0.031 M
Bacillus sp.: alpha-glucosidase (EC 3.2.1.20).
  forward direction; recombinant; pH 6, 55 °C; Vmax 0.00062 mol s^-1 g^-1, Km(Turanose) 0.0087 M
Erwinia rhapontici: alpha-glucosidase (EC 3.2.1.20), palH (Q9AI65). Source: Evolution and biochemistry of family 4 glycosidases: implications for assigning enzyme function in sequence annotations (PMID 19625389).
  forward direction; cofactor 1,4-Dithiothreitol, Mn2+, NAD+; rate law Michaelis-Menten; recombinant; pH 7.5, 25 °C; concentration(unknown compound) 0.046 mg/ml, concentration(1,4-Dithiothreitol) 0.005 M, Km(Turanose) 0.01004 ± 0.00121 M, kcat 0.3833 s^-1, concentration(NAD+) 0.001 M, concentration(Turanose) 0 to 0.02 M, concentration(Mn2+) 0.001 M, Vmax 7.667e-06 ± 5e-07 mol s^-1 g^-1

Reaction: H2O + Turanose <-> alpha-D-Glucose + D-Fructose (SABIO-RK)